# Hypochlorite Drug Metabolism Action Pathway (SMP0144578)

Organism: Homo sapiens
Category: Metabolite Pathway / Drug Action

## Compounds and other labels in the diagram
Hypochlorite